PLCB1-PTHR1-SLC9A3R1 complex
Organism: Mammalia
Source: CORUM 5.0

Subunits:
NHERF1
PLCB1
PTH1R